MNXR120049: sn-2 palmitoyl-lipid 9-desaturase

Reaction: a 1-acyl-2-palmitoyl-[glycerolipid] + 2 a reduced ferredoxin [iron-sulfur] cluster + 2 H(+) + O2 = 2 an oxidized ferredoxin [iron-sulfur] cluster + a 1-acyl-2-palmitoleoyl-[glycerolipid] + 2 H2O
Mass and charge balanced.
Compounds:
- a 1-acyl-2-palmitoyl-[glycerolipid] (MNXM148594; metacycM:1-acyl-2-palmitoyl-glycerolipids), C20H36O5*2, charge 0, SMILES [*]OC[C@@H](COC([*])=O)OC(=O)CCCCCCCCCCCCCCC
- a reduced ferredoxin [iron-sulfur] cluster (MNXM169; metacycM:Reduced-ferredoxins), Fe2S2*8, charge 1, SMILES [*][*][Fe+2]1([*][*])[S-2][Fe+3]([*][*])([*][*])[S-2]1
- H(+) (MNXM1; mnx:PROTON), H, charge 1, SMILES [H+]
- O2 (MNXM735438; chebi:15379), O2, charge 0, SMILES O=O
- an oxidized ferredoxin [iron-sulfur] cluster (MNXM178; metacycM:Oxidized-ferredoxins), Fe2S2*8, charge 2, SMILES [*][*][Fe+3]1([*][*])[S-2][Fe+3]([*][*])([*][*])[S-2]1
- a 1-acyl-2-palmitoleoyl-[glycerolipid] (MNXM729158; metacycM:1-acyl-2-palmitoleoyl-glycerolipids), C20H34O5*2, charge 0, SMILES [*]OC[C@@H](COC([*])=O)OC(=O)CCCCCCC/C=C\CCCCCC
- H2O (WATER; mnx:WATER), H2O, charge 0, SMILES [H]O[H]
EC numbers: 1.14.19.27 (sn-2 palmitoyl-lipid 9-desaturase)

The same reaction in each source database:
- MetaCyc RXN-16388: a 1-acyl-2-palmitoyl-[glycerolipid] + 2 a reduced ferredoxin [iron-sulfur] cluster + dioxygen + 2 H+ => a 1-acyl-2-palmitoleoyl-[glycerolipid] + 2 an oxidized ferredoxin [iron-sulfur] cluster + 2 H2O
